MNXR185008: reaction in the MetaNetX namespace

Reaction: dimethyl sulfide (MNXM444) + a [Co(I) methanethiol-specific corrinoid protein] (MNXM7546) = methanethiol (MNXM652)
Not balanced or not checked.

The same reaction in each source database:
- ModelSEED rxn43179: H+ + Methyl sulfide + MtsB-Proteins = MTTL
